Induction of regulatory Tr1 cells and inhibition of TH17 cells by IL-27
Induction of regulatory Tr1 cells and inhibition of TH17 cells by IL-27. Caroline Pot, et al. Semin Immunol. ;23(6):438-445. PMC3230686, Figure 3

The molecular mechanisms by which IL-27 promotes Foxp3−IL-10+Tr1 cell differentiation and represses TH17 cell development through activation of Stat1 and Stat3 activation are shown. IL-27 activates Stat1 through the subunit WSX1 that inhibits RoRγt expression through t-bet-dependent as well as t-bet-independent pathways. Alternatively, IL-27 can promote t-bet expression in a Stat1 independent pathway via GADD45γ. In addition, IL-27 activates Stat3 signaling through gp130. Stat3 induction then drives Maf transcription. Maf together with Ahr transactivates il21 and il10 promoters. On the other hand, IL-27 inhibits Foxp3 transcription in a Stat3/Smad3 dependent manner.

Automatic matches of the figure's words to Homo sapiens gene names (unchecked): STAT3, STAT1, SMAD3, AHR, MAF, FOXP3, RUNX1, RORC
